ACVR1B
Type: protein
Organism: Homo sapiens
Identifier: P36896
Protein name: Activin receptor type-1B

Curated causal relations that act on it:
NODAL (Nodal homolog) up-regulates the activity of ACVR1B by binding.
  Evidence (PMID 19874624; Homo sapiens; Regulation): Nodal effects are dependent upon interactions with Cripto, a small cysteine-rich extracellular protein that is attached to the plasma membrane through a glycosyl phosphatidyl inositol linkage. Cripto interacts with Nodal and ALK4, independently, and promotes the formation of a stable high affinity complex with activin type II receptors.

TDGF1 (Protein Cripto) up-regulates the activity of ACVR1B by binding.
  Evidence (PMID 19874624; Homo sapiens; Regulation): Nodal effects are dependent upon interactions with Cripto, a small cysteine-rich extracellular protein that is attached to the plasma membrane through a glycosyl phosphatidyl inositol linkage. Cripto interacts with Nodal and ALK4, independently, and promotes the formation of a stable high affinity complex with activin type II receptors.

ACVR2A (Activin receptor type-2A) up-regulates ACVR1B by phosphorylation.
  Evidence (PMID 12682303; Homo sapiens, HEK-293 cell): In this complex, the actrii??/Iib kinase phosphorylates alk4 within a glycine- and serine-rich region called the gs domain, and this phosphorylation event activates the alk4 kinase

ACVR2B (Activin receptor type-2B) up-regulates the activity of ACVR1B by phosphorylation at Thr206 (VQRTVARtIVLQEII).
  Evidence (PMID 8622651; Homo sapiens): Activin binds directly to ActR-IIB, and this complex associates with ActR-IB, which does not bind ligand on its own. In the resulting complex, ActR-IB becomes hyperphosphorylated, and this requires the kinase activity of ActR-IIB.

SB 505124 (chemical) down-regulates ACVR1B by chemical inhibition.
  Evidence (Other; Homo sapiens; Selleck)